Pathway: AMP biosynthesis via de novo pathway
Organism: Ehrlichia ruminantium (strain Gardel)

Class: Purine metabolism

Sub-pathway: AMP from IMP
Step 1 of 2: Adenylosuccinate synthetase, gene purA (ERGA_CDS_05810), UniProt Q5FFQ3, EC 6.3.4.4
  IMP + L-aspartate + GTP = N(6)-(1,2-dicarboxyethyl)-AMP + GDP + phosphate + 2 H(+) [RHEA:15753]
  Cofactors: Mg(2+)
  Location: Cytoplasm
  Function: Plays an important role in the de novo pathway of purine nucleotide biosynthesis. Catalyzes the first committed step in the biosynthesis of AMP from IMP.
  Evidence for the pathway: by sequence model
